CPNE8
Organism: Homo sapiens
Identifier: Q86YQ8
Protein name: Copine-8

Regulation collected from pathway and interaction resources:
ATM (Serine-protein kinase ATM) acts on CPNE8 [SPIKE; PMID 17525332]
FOXP3 (Forkhead box protein P3) regulates transcription of CPNE8 [HTRIdb; PMID 20554955]

Intercellular roles and location: intracellular